tetrabromobisphenol A-bisallylether
Mus musculus, Comparative Toxicogenomics Database, MeSH C471350

Tetrabromobisphenol A-bisallylether results in decreased expression of protein:
- Esr1 (PMID 12505372)
